Pathway figure: Germinal-center B-cell-like (GCB) diffuse large B-cell lymphoma (DLBCL) derived from normal germinal-center centroblasts
Paper: The molecular biology of diffuse large B-cell lymphoma. Mareike Frick, et al. Ther Adv Hematol. 2011 Dec;2(6):369-379. PMC3573419, F1
Text mining of the figure suggests these Homo sapiens genes: BCL2, MTOR, PTEN, ING1, MDM2

Caption: Germinal-center B-cell-like (GCB) diffuse large B-cell lymphoma (DLBCL) derived from normal germinal-center centroblasts. BCL2 is deregulated by t(14;18) translocations. PTEN deletions and amplification of miR-17-92 lead to deregulation of the PI3K/mTOR pathway. ING1 deletions, p53 mutations, and MDM2 gain/amplification are associated with genomic instability. Addiction to these signaling pathways conveys vulnerability to specific inhibitors.
